Reaction: NAD+ + D-Fructose <-> NADH + H+ + 5-Dehydro-D-fructose (SABIO-RK)

Ovis aries: L-iditol 2-dehydrogenase (EC 1.1.1.14), SORD (P07846). Source: Substrate specificity of sheep liver sorbitol dehydrogenase (PMID 9461546).
  D-Fructose + NAD+ => 5-Dehydro-D-fructose + NADH + H+; tissue liver; pH 9.9, 23.5 °C; kcat 0.25 s^-1, concentration(D-Fructose) 5e-05 to 0.00125 M, concentration(NAD+) 0.001 M, Km(D-Fructose) 0.825 M